MNXR108770: CDP-3,6-dideoxy-D-glucose 2-epimerase

Reaction: CDP-alpha-D-paratose = CDP-3,6-dideoxy-alpha-D-mannose
Mass and charge balanced.
EC numbers: 5.1.3.10 (CDP-paratose 2-epimerase)

The same reaction in each source database:
- KEGG R04266 (CDP-3,6-dideoxy-D-glucose 2-epimerase): CDP-3,6-dideoxy-D-glucose <=> CDP-3,6-dideoxy-D-mannose
- MetaCyc RXN-9160: CDP-alpha-D-paratose => CDP-alpha-D-tyvelose
- Rhea 21656: CDP-alpha-D-paratose = CDP-3,6-dideoxy-alpha-D-mannose
- ModelSEED rxn02975 (CDP-3,6-dideoxy-D-glucose 2-epimerase; CDP-D-abequose 2-epimerase (incorrect); CDP-abequose epimerase (incorrect); CDP-paratose 2-epimerase; CDP-paratose epimerase; R04266; cytidine diphosphate paratose-2-epimerase; cytidine diphosphoabequose epimerase; cytidine diphosphodideoxyglucose epimerase; cytidine diphosphoparatose epimerase): CDPparatose = CDPtyvelose
